MNXR115819: cis-1,2-dichloroethene reductive dehalogenase activity

Reaction: (Z)-1,2-dichloroethene + a reduced two electron carrier = chloroethene + chloride + Acceptor
Not balanced or not checked.
EC numbers: 1.21.99.M1; 1.97.1.-

The same reaction in each source database:
- MetaCyc DCEREDCHLOR-RXN (cis-1,2-dichloroethene reductive dehalogenase activity; cis-1,2-dichloroethylene reductive dehalogenase activity): chloroethene + chloride + an oxidized electron carrier + H+ <= cis-1,2-dichloroethene + a reduced two electron carrier
- ModelSEED rxn19450 (DCEREDCHLOR-RXN.c): cis-1,2-Dichloroethene + Donor-H2 = H+ + Cl- + Chloroethylene + Acceptor
- ModelSEED rxn19451 (DCEREDCHLOR-RXN.e): cis-1,2-Dichloroethene + Donor-H2 = H+ + Cl- + Chloroethylene + Acceptor
